MNXR144736: Phosphatidyllysine Synthase (SA) 2

Reaction: 50 CMP (MNXM1103302) + Phosphatidyllysine_SA2 (MNXM92572) = 50 L-lysine (MNXM1364268) + CDPdiacylglycerol (Saureus) (MNXM90614)
Not balanced or not checked.
Compounds:
- CMP (MNXM1103302; chebi:60377), C9H12N3O8P, charge -2, SMILES NC1=NC(=O)N([C@@H]2O[C@H](COP(=O)([O-])[O-])[C@@H](O)[C@H]2O)C=C1
- Phosphatidyllysine_SA2 (MNXM92572; seedM:cpd16092)
- L-lysine (MNXM1364268; chebi:32551), C6H15N2O2, charge 1, SMILES [NH3+]CCCC[C@H]([NH3+])C(=O)[O-]
- CDPdiacylglycerol (Saureus) (MNXM90614; biggM:cdpdag_SA)

The same reaction in each source database:
- ModelSEED rxn10877 (Phosphatidyllysine Synthase (SA) 2; PLYSSA_SA2): L-Lysine + 0.02 CDPdiacylglycerol (Saureus) = CMP + H+ + 0.02 Phosphatidyllysine_SA2
